Pathway figure: Recent Advances Regarding the Molecular Mechanisms of Triterpenic Acids: A Review (Part I)
Paper: Recent Advances Regarding the Molecular Mechanisms of Triterpenic Acids: A Review (Part I). Marius Mioc, et al. Int J Mol Sci. 2022 Jul;23(14):7740. PMC9322890, F7
Possible Homo sapiens genes, matched automatically to the figure's text: SMAD2, SMAD3, SMAD7, GSK3B, KEAP1, CASP9, CASP3

Caption: Schematic representation of the reported cardioprotective mechanisms of AA; key signaling pathways targeted by AA in neurodegeneration: MAPK/mitochondria-dependent apoptotic pathway inhibition -> antioxidant effect; Akt/GSK-3β-mir-126 mediated signaling pathway activation -> reduces myocardial hypertrophy; TGF-β1/Smad2/3 phosphorylation inhibition -> reduces myocardial hypertrophy; increasing the expression of Nrf2, HO-1, and NQO-1 -> antioxidant effect; Ang II-AT1R-NADPH oxidase-NF-κB pathway inhibition -> anti-inflammatory effect. Created with BioRender.com (accessed on 8 May 2022).
